SynGO synapse annotation of Rpl5
Organism: Mus musculus
Type: Gene Ontology causal activity model
Rationale: 14/5/2018 Pim rule: NAS_CPLX_1 rationale: Polyribosomes are present in dendritic spines (PMID:12165474, electron microscopy). RL5 is a generally accepted constituent of the ribosome. No functions of RL5 are known independent from the ribosomal complex. Inference to term 'ribosome (GO:0005840)' part_of 'postsynapse (GO:0098794)' is trivial. C_ref CC: PMID:12165474 (dendritic spine head) P_inf CC: SynGO ID #606 P_inf CC additional: - Bayes et al.(2012), PMID:23071613, TableS1, prep:psd - Distler et al.(2014), PMID:25211037, Table S1, prep:synapse - Collins et al.(2006), PMID:16635246, consensus, prep:psd Complex membership: RL5 protein is a fixed member of the 60S ribosomal subunit complex. - Shown in crystal structure (PMID:28138070, see Fig.1, name: ul18) - GO annotations to 'structural constituent of ribosome' (ISO and IEA). Experimental description: Here we present a large-scale proteomic analysis of the postsynaptic proteome (PSP) of mouse brain. p.17
Gene products: Rpl5

Annotated activities:
1. activity of Rpl5 [author statement without traceable support: PMID 16635246]
   occurs in: ribosome (part of postsynapse) [PMID 16635246]